Caption: Relationship between methyl donors and mediators in the methylation of substrates. Methylation is a methyl-group transfer reaction from a methyl donor to a substrate, which is mediated by the methionine (Met) cycle. The deep red-arrow lines indicate the flow/transfer of methyl groups/one-carbon units from dietary sources to substrates. In this regard, methylation can be considered as a reaction between betaine and substrates (dashed line). An increase in the levels of substrates will increase the demand for betaine rather than for methylation mediators, e.g., folate and vitamin B12 (B12), because betaine is a non-renewable resource, while the mediators can be recycled if there is an adequate supply of methyl donors. Pathway 1: Betaine-dependent homocysteine (Hcy) remethylation; Pathway 2: Folate-dependent Hcy remethylation. BHMT: Betaine-homocysteine-methyltransferase; CAs: Catecholamines; CH2-THF: 5,10-methylene tetrahydrofolate; CH3: Methyl groups; MeFox: An oxidation product of 5-methyltetrahydrofolate; MS: Methionine synthase; MTs: Methyltransferases; SAH: S-adenosylhomocysteine; SAM: S-adenosylmethionine; THF: Tetrahydrofolate.
Paper: Vitamin paradox in obesity: Deficiency or excess?. Shi-Sheng Zhou, et al. World J Diabetes. 2015 Aug 25;6(10):1158-1167. PMC4549666, Figure 1
Pathway figure: Relationship between methyl donors and mediators in the methylation of substrates
